Il4 (MGI:MGI:96556)
GO-CAM causal activity model. Organism: Mus musculus.

Annotated activities:
- Il4 has cytokine activity; occurs in B cell [PMID 10549626]
- Il4 has cytokine activity; occurs in T cell [PMID 10485657]
- Il4 has cytokine activity [PMID 11027433]
- Il4 acts causally upstream of or within extrinsic apoptotic signaling pathway in absence of ligand [PMID 12115603]
- Il4 acts causally upstream of or within positive regulation of MHC class II biosynthetic process [PMID 10549626, PMID 11027433]
- Il4 acts causally upstream of or within T-helper 1 cell lineage commitment [PMID 20706986]
- Il4 acts causally upstream of or within positive regulation of transcription by RNA polymerase II [PMID 1588041, PMID 8200916, PMID 9110977]
- Il4 acts causally upstream of or within negative regulation of extrinsic apoptotic signaling pathway [PMID 10429671]
- Il4 acts causally upstream of or within positive regulation of T cell proliferation [PMID 1588041, PMID 18997793]
- Il4 acts causally upstream of or within positive regulation of immunoglobulin production [PMID 15944273]
- Il4 acts causally upstream of or within negative regulation of osteoclast differentiation [PMID 17442941]
- Il4 acts causally upstream of or within positive regulation of transcription by RNA polymerase II (input Gata3) [PMID 18997793]
- Il4 acts causally upstream of or within positive regulation of protein phosphorylation [PMID 12115603]
- Il4 acts causally upstream of or within B cell costimulation [PMID 18762567]
- Il4 acts causally upstream of or within positive regulation of isotype switching to IgG isotypes [PMID 12882831, PMID 14988498]
- Il4 acts causally upstream of or within negative regulation of T cell activation [PMID 18997793]
- Il4 acts causally upstream of or within positive regulation of transcription by RNA polymerase II (input Gcsam) [PMID 16493007]
- Il4 acts causally upstream of or within negative regulation of T-helper 17 cell differentiation [PMID 18792410]
- Il4 acts causally upstream of or within positive regulation of peptidyl-tyrosine phosphorylation [PMID 8022486]
- Il4 acts causally upstream of or within positive regulation of B cell activation [PMID 8566034, PMID 9798653]
- Il4 acts causally upstream of or within positive regulation of myoblast fusion [PMID 12757709]
- Il4 acts causally upstream of or within positive regulation of tyrosine phosphorylation of STAT protein [PMID 10485657]
- Il4 acts causally upstream of or within T-helper 2 cell differentiation [PMID 20706986]
- Il4 acts causally upstream of or within regulation of immune response [PMID 12882831]
- Il4 acts causally upstream of or within positive regulation of activated T cell proliferation [PMID 9841920]
- Il4 acts causally upstream of or within positive regulation of mast cell degranulation [PMID 15944273]
- Il4 acts causally upstream of or within positive regulation of isotype switching to IgE isotypes [PMID 14988498]
- Il4 acts causally upstream of or within positive regulation of B cell proliferation [PMID 10979977, PMID 14607964]
- Il4 acts causally upstream of or within defense response to protozoan [PMID 7927664]
Other statements:
- Il4 (located in external side of plasma membrane) [PMID 20956546]
- Il4 (located in extracellular region (part of serum)) [PMID 19139201]
- Il4 (located in extracellular region) [PMID 21460847]